RNU6-807P (Homo sapiens): relations recorded in Comparative Toxicogenomics Database

RNU6-807P is affected by 17beta-estradiol [PMID 28711546]; S-(1,2-dichlorovinyl)-L-cysteine [PMID 35811015]; lipopolysaccharide [PMID 35811015].